A lipid-related gene of Mus musculus (LIPID MAPS Proteome Database).

Similarity: Belongs to the short-chain dehydrogenases/reductases (SDR) family.
GO function: alcohol dehydrogenase (NAD) activity (IEA); retinol dehydrogenase activity (IEA); testosterone dehydrogenase (NAD+) activity (IEA)
GO process: 9-cis-retinoic acid biosynthetic process (IEA); androgen metabolic process (IEA); progesterone metabolic process (IEA)
GO component: integral component of endoplasmic reticulum membrane (IEA)
Domains: Glucose/ribitol dehydrogenase; NAD(P)-binding domain; Short-chain dehydrogenase/reductase SDR

This is Dhrs9, dehydrogenase/reductase (SDR family) member 9 (Mus musculus).